EC 1.1.3.21: glycerol-3-phosphate oxidase (BRENDA)
Reaction: sn-glycerol 3-phosphate + O2 = glycerone phosphate + H2O2
Class: Oxidoreductases > Acting on the CH-OH group of donors > With oxygen as acceptor
Synonyms: alpha-glycerol-3-phosphate oxidase, alpha-glycerophosphate oxidase, G2POx, GLPD, GlpO, GlpO protein, glycerol phosphate oxidase, glycerol-1-phosphate oxidase, glycerol-3-P oxidase, Glycerol-3-phosphate oxidase, GP oxidase, GPO, IhgO, L-alpha-glycerol-3-phosphate oxidase, L-alpha-glycerophosphate oxidase, oxidase, glycerol phosphate
KEGG pathways: Biosynthesis of secondary metabolites; Glycerophospholipid metabolism

Koditschek, L.K.; Umbreit, W.W. alpha-Glycerophosphate oxidase in Streptococcus faecium F 24 (1969), J. Bacteriol., 98, 1063-1068.
Organisms: Enterococcus faecium, Enterococcus faecium F24
Protein: F24 [Enterococcus faecium, Enterococcus faecium F24]
Natural substrates and products: sn-glycerol-3-phosphate + O2 -> glycerone phosphate + H2O2 (product: i.e. dihydroxyacetone phosphate) [Enterococcus faecium, Enterococcus faecium F24]
Cofactors: FAD (prosthetic group) [Enterococcus faecium]
Inhibitors (-): not inhibited by KCN, azide, iodoacetate or p-chloromercurobenzoate [Enterococcus faecium]
KM: 6 mM for sn-glycerol-3-phosphate [Enterococcus faecium]
Specific activity: 15.6 µmol/min/mg (strain F-24) [Enterococcus faecium]
pH optimum: 7 [Enterococcus faecium]
Temperature optimum: 37 °C (assay at) [Enterococcus faecium]

Esders, T.W.; Michrina, C.A. Purification and properties of L-alpha-glycerophosphate oxidase from Streptococcus faecium ATCC 12755 (1979), J. Biol. Chem., 254, 2710-2715.
Organisms: Enterococcus faecium
Protein: ATCC 12755
Natural substrates and products: sn-glycerol-3-phosphate + O2 -> glycerone phosphate + H2O2 (product: i.e. dihydroxyacetone phosphate)
Substrates and products: sn-glycerol-3-phosphate + O2 -> glycerone phosphate + H2O2 (high specificity for L-alpha-glycerophosphate; product: i.e. dihydroxyacetone phosphate)
Cofactors: FAD (prosthetic group); FAD (2 mol bound per mol of enzyme)
Metals and ions: CaCl2 (10 mM, 7.7fold activation); CoCl2 (10 mM, 10.2fold activation); KCl (100 mM, 5.8fold activation); MgCl2 (10 mM, 6.8fold activation); MnCl2 (10 mM, 7.6 fold activation); NaCl (100 mM, 3.8fold activation); ZnCl2 (1 mM, 6.3fold activation)
Activators (+): increasing the buffer concentration from 10 mM to 100 mM leads to an 2.6-10fold increase in activity, this effect is observed with potassium phosphate, sodium acetate, sodium maleate or other anionic buffers
Inhibitors (-): fructose-1-phosphate; fructose-6-phosphate
KM: 26 mM for sn-glycerol-3-phosphate
Specific activity: 85-95 µmol/min/mg (strain ATCC 12755)
Subunits: dimer (2 * 72000, SDS-PAGE)
Molecular weight: 72000 Da (2 * 72000, SDS-PAGE); 131000 Da (strain ATCC 12755, gel filtration, sucrose density centrifugation)
pH optimum: 7

Claiborne, A. Studies on the structure and mechanism of Streptococcus faecium L-alpha-glycerophosphate oxidase (1986), J. Biol. Chem., 261, 14398-14407.
Organisms: Enterococcus faecium
Protein: ATCC 12755
Reaction and mechanism: sn-glycerol 3-phosphate + O2 = glycerone phosphate + H2O2 (mechanism)
Natural substrates and products: sn-glycerol-3-phosphate + O2 -> glycerone phosphate + H2O2 (product: i.e. dihydroxyacetone phosphate)
Substrates and products: sn-glycerol 3-phosphate + O2 <=> glycerone phosphate + H2O2; sn-glycerol-3-phosphate + O2 -> glycerone phosphate + H2O2 (other electron acceptors: ferricyanide; product: i.e. dihydroxyacetone phosphate); sn-glycerol-3-phosphate + O2 -> glycerone phosphate + H2O2 (ferricyanide, in absence of O2; product: i.e. dihydroxyacetone phosphate)
Cofactors: FAD (prosthetic group); FAD (2 mol bound per mol of enzyme)
kcat: 23.8 s-1 for sn-glycerol 3-phosphate (strain ATCC 12755)
Specific activity: 62 µmol/min/mg (strain ATCC 12755)
Subunits: dimer (2 * 65000, SDS-PAGE)
Molecular weight: 65000 Da (2 * 65000, SDS-PAGE); 123000 Da (strain ATCC 12755, sedimentation equilibrium)

Jacobs, N.J.; VanDemark, P.J. The purification and properties of the alpha-glycerophosphate-oxidizing enzyme of Streptococcus faecalis 10C1 (1960), Arch. Biochem. Biophys., 88, 250-255.
Organisms: Enterococcus faecalis, Enterococcus faecalis 10C1
Protein: 10C1 [Enterococcus faecalis, Enterococcus faecalis 10C1]
Natural substrates and products: sn-glycerol-3-phosphate + O2 -> glycerone phosphate + H2O2 (product: i.e. dihydroxyacetone phosphate) [Enterococcus faecalis, Enterococcus faecalis 10C1]
Substrates and products: sn-glycerol 3-phosphate + O2 <=> glycerone phosphate + H2O2 [Enterococcus faecalis, Enterococcus faecalis 10C1]; sn-glycerol-3-phosphate + O2 -> glycerone phosphate + H2O2 (2,6-dichloroindophenol, at lower rate than O2; product: i.e. dihydroxyacetone phosphate) [Enterococcus faecalis, Enterococcus faecalis 10C1]; sn-glycerol-3-phosphate + O2 -> glycerone phosphate + H2O2 (methylene blue and cytochrome c, at very low rate; product: i.e. dihydroxyacetone phosphate) [Enterococcus faecalis, Enterococcus faecalis 10C1]; sn-glycerol-3-phosphate + O2 -> glycerone phosphate + H2O2 (high specificity for L-alpha-glycerophosphate; product: i.e. dihydroxyacetone phosphate) [Enterococcus faecalis, Enterococcus faecalis 10C1]
Cofactors: FAD (prosthetic group) [Enterococcus faecalis]
Inhibitors (-): Acriflavine (8 mM, 50% inhibition) [Enterococcus faecalis]; Atebrin (25 mM, 50% inhibition) [Enterococcus faecalis]; azide (5 mM, 50% inhibition) [Enterococcus faecalis]; iodoacetate (1 mM, less than 20% inhibition) [Enterococcus faecalis]
KM: 4 mM for sn-glycerol 3-phosphate [Enterococcus faecalis]
Specific activity: 0.118 ml O2/min/mg [Enterococcus faecalis]
pH optimum: 5.8 [Enterococcus faecalis]
pH range: 5-6.7 (pH 5.0: about 50% of activity maximum, pH 6.7: about 30% of activity maximum) [Enterococcus faecalis]
Storage: 2°C, several weeks, slow decline of activity [Enterococcus faecalis]

Wadher, B.J.; Henderson, C.L.; Miles, R.J.; Varsani, H. A mutant of Mycoplasma mycoides subsp. Mycoides lacking the H2O2-producing enzyme L-alpha-glycerophosphate oxidase (1990), FEMS Microbiol. Lett., 72, 127-130.
Organisms: Mycoplasma mycoides, Mycoplasma mycoides T1, no activity in Mycoplasma mycoides, no activity in Mycoplasma mycoides G1
Protein: mutant strain [no activity in Mycoplasma mycoides, no activity in Mycoplasma mycoides G1]
Natural substrates and products: sn-glycerol-3-phosphate + O2 -> glycerone phosphate + H2O2 (product: i.e. dihydroxyacetone phosphate) [Mycoplasma mycoides, Mycoplasma mycoides T1]
Cofactors: FAD [Mycoplasma mycoides]
Specific activity: 0.025 µmol/min/mg (enzyme activity in cell extracts) [Mycoplasma mycoides]

Krไmer, L.; Steckhan, E. Coimmobilization of L-alpha-glycerophosphate oxidase with catalase and its application for the synthesis of dihydroxyacetone phosphate (1997), Tetrahedron, 53, 14645-14650.
Organisms: Pediococcus sp.
Natural substrates and products: sn-glycerol-3-phosphate + O2 -> glycerone phosphate + H2O2 (product: i.e. dihydroxyacetone phosphate)
Cofactors: FAD
Application: synthesis (synthesis of dihydroxyacetone phosphate, enzyme coimmobilized with catalase on oxirane activated acrylic polymer beads, Eupergit C 250)

Mackova, M.; Kostal, J.; Demnerova, K. Properties and stability of glycerophosphate oxidase isolated from a mutant strain of Aerococcus viridans (2000), Lett. Appl. Microbiol., 30, 188-191.
Organisms: Aerococcus viridans, Aerococcus viridans DBM 1509
Natural substrates and products: sn-glycerol-3-phosphate + O2 -> glycerone phosphate + H2O2 (product: i.e. dihydroxyacetone phosphate) [Aerococcus viridans, Aerococcus viridans DBM 1509]
Cofactors: FAD [Aerococcus viridans]
Activators (+): glycerol (strain DBM 1509, 50%) [Aerococcus viridans]; Triton X-100 (strain DBM 1509, 1%) [Aerococcus viridans]
pH optimum: 7.5 (strain DBM 1509) [Aerococcus viridans]
Temperature optimum: 37 °C (strain DBM 1509) [Aerococcus viridans]
pH stability: 9 (strain DBM 1509) [Aerococcus viridans]
Storage: -20°C, 40 d, 13% loss of activity, 4°C, 14 d, 92% loss of activity, 30°, 24 h, 90% loss of activity, 40°C, 80 min, 80% loss of activity, 4°C, 0.2% dithiothreitol, 20 d, 32% loss of activity, 4°C, 0.2% mercaptoethanol, 20 d, 34% loss of activity, 4°C, 50% glycerol, 20 d, 36% loss of activity, 4°C, 100 mM EDTA, 20 d, 24% loss of activity, 4°C, 2.5% polyethylenglycol, 20 d, 63% loss of activity, 4°C, lyophilization, 2% dextrin II 14 d, 35% loss of activity, 20°C, lyophilization, 2% dextrin II, 14 d, 60% loss of activity, 37°C, lyophilization, 2% dextrin II, 14 d, 85% loss of activity [Aerococcus viridans]

Streitenberger, S.A.; Lopez-Mas, J.A.; Sanchez-Ferrer, A.; Garcia-Carmona, J.A. Highly efficient Aerococcus viridians L-alpha-glycerophosphate oxidase production in the presence of H2O2-decomposing agent: purification and kinetic characterization (2001), Appl. Microbiol. Biotechnol., 57, 329-333.
Organisms: Aerococcus viridans, Aerococcus viridans CETC 978
Natural substrates and products: sn-glycerol-3-phosphate + O2 -> glycerone phosphate + H2O2 (product: i.e. dihydroxyacetone phosphate) [Aerococcus viridans, Aerococcus viridans CETC 978]
Substrates and products: sn-glycerol 3-phosphate + O2 <=> glycerone phosphate + H2O2 [Aerococcus viridans, Aerococcus viridans CETC 978]
Cofactors: FAD [Aerococcus viridans]
Inhibitors (-): benzoylformic acid (strain CETC 978, competitive inhibition) [Aerococcus viridans]; glyoxylic acid (strain CETC 978, competitive inhibition) [Aerococcus viridans]; methylglyoxal (strain CETC 978, 277 mM, complete inactivation after 50 min, in the presence of 30 mM benzoylformic acid complete inactivation after 20 min) [Aerococcus viridans]; strain CETC 978, not inhibited by 20-80 mM fructose-1-phosphate or fructose-6-phosphate [Aerococcus viridans]
KM: 2.3 mM for sn-glycerol 3-phosphate (strain CETC 978) [Aerococcus viridans]
Specific activity: 433.2 µmol/min/mg (strain CETC 978) [Aerococcus viridans]
Subunits: strain CETC 978, x * 63000, SDS-PAGE [Aerococcus viridans]
Molecular weight: 63000 Da (strain CETC 978, x * 63000, SDS-PAGE) [Aerococcus viridans]
pH optimum: 8 (strain CETC 978) [Aerococcus viridans]
Purification: strain CETC 978, Triton X-114, ammonium sulfate, ion-exchange chromatography, hydrophobic chromatography [Aerococcus viridans]

Finnerty, C.M.; Charrier, V.; Claiborne, A.; Karplus, P.A. Crystallization and preliminary crystallographic analysis of the soluble alpha-glycerophosphate oxidase from Streptococcus sp (2002), Acta Crystallogr. Sect. D, 58, 165-166.
Organisms: Streptococcus sp.
Cofactors: FAD
Crystal structure: microseeding and hanging-drop vapor-equilibrium method, best condition for the growth of large crystals are 18-20% PEG 1000, 0.1 M Tris, pH 8.0, 0.2 M MgCl2*6H2O
Names used: alpha-glycerophosphate oxidase

Lee, I.A.; Lee, E.S.; Lee, J.W. Production of L-alpha-glycerophosphate oxidase by Streptococcus faecium M74-LC (2003), Han'guk Sikp'um Yongyang Kwahak Hoechi, 32, 684-688.
Organisms: Enterococcus faecium
Protein: M74-LC
Names used: GPO
Organism: M74-LC

Kalia, V.; Pundir, C.S. Co-immobilization of lipase, glycerol kinase, glycerol-3-phosphate oxidase and peroxidase onto alkylamine glass beads through glutaraldehyde coupling (2002), Indian J. Biochem. Biophys., 39, 342-346.
Organisms: Aerococcus viridans
Substrates and products: sn-glycerol-3-phosphate + O2 -> glycerone phosphate + H2O2
Stability: enzyme coimmobilized with lipase, glycerol kinase and peroxidase onto glutaraldehyde onto glutaraldehyde activated alkylamine glass beads is active even after regulate use for 6 months when stored at 4°C in distilled water. Immobilized enzyme possess higher pH and thermal and storage stability than soluble enzyme
Names used: GPO

Llaudet, E.; Hatz, S.; Droniou, M.; Dale, N. Microelectrode biosensor for real-time measurement of ATP in biological tissue (2005), Anal. Chem., 77, 3267-3273.
Organisms: Aerococcus viridans
Substrates and products: glycerol-3-phosphate + O2 <=> glycerone phosphate + H2O2
Names used: G2POx; Glycerol-3-phosphate oxidase

Pilo, P.; Vilei, E.M.; Peterhans, E.; Bonvin-Klotz, L.; Stoffel, M.H.; Dobbelaere, D.; Frey, J. A metabolic enzyme as a primary virulence factor of Mycoplasma mycoides subsp. mycoides small colony (2005), J. Bacteriol., 187, 6824-6831.
Organisms: Mycoplasma mycoides subsp. mycoides
Substrates and products: glycerol 3-phosphate + O2 <=> dihydroxyacetone phosphate + H2O2
Cofactors: FAD
Molecular weight: 42700 Da
pI: 8.14
Names used: GlpO; L-alpha-glycerophosphate oxidase

Colussi, T.; Parsonage, D.; Boles, W.; Matsuoka, T.; Mallett, T.C.; Karplus, P.A.; Claiborne, A. Structure of alpha-glycerophosphate oxidase from Streptococcus sp.: a template for the mitochondrial alpha-glycerophosphate dehydrogenase (2008), Biochemistry, 47, 965-977.
Organisms: Streptococcus sp.
Natural substrates and products: sn-glycerol-3-phosphate + O2 -> glycerone phosphate + H2O2 (structural characterization, substrate binding site)
Substrates and products: sn-glycerol 3-phosphate + O2 <=> glycerone phosphate + H2O2
Cofactors: FAD (the first two domains of the GlpO protein fold involved in FAD binding, linkage of substrate-binding domain to a beta-beta-alpha element of the FAD-binding domain)
Inhibitors (-): carboxylate (structural characterization of enzyme-inhibitor interaction)
KM: 0.052 mM for O2 (pH 7.0, 5°C, wild-type enzyme, intact); 0.069 mM for O2 (pH 7.0, 5°C, wild-type enzyme, nicked); 0.46 mM for O2 (pH 7.0, 5°C, recombinant deletion mutant); 1.9 mM for sn-glycerol 3-phosphate (pH 7.0, 5°C, wild-type enzyme, intact); 1.9 mM for sn-glycerol 3-phosphate (intact enzyme form, at pH 7.0 and 25°C); 6.6 mM for sn-glycerol 3-phosphate (pH 7.0, 5°C, recombinant deletion mutant); 6.6 mM for sn-glycerol 3-phosphate (deletion mutant GlpODELTA, at pH 7.0 and 25°C); 36.2 mM for sn-glycerol 3-phosphate (pH 7.0, 5°C, wild-type enzyme, nicked); 36.2 mM for sn-glycerol 3-phosphate (nicked enzyme form, at pH 7.0 and 25°C)
kcat: 11.2 s-1 for sn-glycerol 3-phosphate (10 microM enzyme and 0.77 mM O2, substrate concentration ranges between 2.5 and 50 mM, pH 7.0, 5°C, recombinant deletion mutant); 14.1 s-1 for sn-glycerol 3-phosphate (10 microM enzyme and 0.77 mM O2, substrate concentration ranges between 2.5 and 50 mM, pH 7.0, 5°C, wild-type enzyme, nicked); 17.9 s-1 for sn-glycerol 3-phosphate (10 microM enzyme and 0.77 mM O2, substrate concentration ranges between 2.5 and 50 mM, pH 7.0, 5°C, wild-type enzyme, intact)
Specific activity: structural characterization, wild-type and deletion mutant, FAD- and substrate binding sites identified, active-site overlays, residues interacting with the amino acid substrate or with inhibitor carboxylate identified, structural and functional divergence between alpha-glycerophosphate oxidase (GlpO) and the bacterial and mitochondrial alpha-glycerophosphate dehydrogenases (GlpDs) discussed
Variants: deletion mutant, 50-residue insert lacked consisting of residues Asp356-Ala405 including a flexible surface region
Crystal structure: intact GlpO structure, refined at 2.4 A resolution and structure of a deletion mutant lacking 50-residue insert, refined at 2.3 A resolution, multiwavelength anomalous dispersion data
Cloning: expressed in Escherichia coli, strain B834, pQE30 and pREP4 vectors
Purification: gel filtration, recombinant protein
Names used: GlpO protein

Aragon Casale, C.; Ferreira-Dias, S.; Gattas Aparecida de Lucca, E.; Maristela de Freitas Sanches, P. Characterization of glycerol kinase from bakers yeast: Response surface modeling of the enzymatic reaction (2008), J. Mol. Catal. B, 52-53, 113-120.
Organisms: Saccharomyces cerevisiae
Substrates and products: sn-glycerol-3-phosphate + O2 -> glycerone phosphate + H2O2
Activators (+): 4-aminoantipirine (0.009%, ranging from 0.006 to 0.074%); phenol (activity positively affected by the presence of 0.018% phenol, ranging from 0.006 to 0.123%); Triton X-100 (0.1% of Triton X-100 slightly stimulates enzyme activity)
Specific activity: consumption of oxygen determined by oxygraphy, activity measured by peroxidase chromogen method, a 120 min reaction time and a concentration of 0.5 M of glycerol phosphate considered as best conditions for determination of enzyme activity
pH optimum: 8.5 (assayed between pH 5.0 and pH 10.0)
pH range: 5-10 (activity within, optimum at pH 8.5)
Temperature optimum: 60 °C (at pH 8.0, tested at temperatures of 25, 30, 37, 45, 50, 55, 60, 65, 70°C)
Temperature range: 30-80 °C (activity measured after incubating the enzyme in Tris/HCl buffer at various temperatures for 1 h)
pH stability: 8 (lower activity above pH 9.0, tested in a range between pH 6-10)
Thermal stability: 30-80 °C (activity measured after incubating the enzyme solution for 1 h at various temperatures of 0, 30, 50, 60, 70, 80°C in Tris/HCl buffer, activity of 0.222 U/ml at 0°C and of 0.238 U/ml at 80°C)
Storage: 40°C, during storage for 21 days 20% of activity lost, sodium azide as stabilizer in a concentration of 0.05% maintains activity of the enzyme in 98.4%, addition of sucrose maintains only 74% of activity

Minaksh, M.; Pundir, C. Co-immobilization of lipase, glycerol kinase, glycerol-3-phosphate oxidase and peroxidase on to aryl amine glass beads affixed on plastic strip for determination of triglycerides in serum (2008), Indian J. Biochem. Biophys., 45, 111-115.
Organisms: Aerococcus viridans
Natural substrates and products: glycerol 3-phosphate + O2 -> dihydroxyacetone phosphate + H2O2
Substrates and products: glycerol 3-phosphate + O2 -> dihydroxyacetone phosphate + H2O2 (from triolein, coupled assay method by use of co-immobilized lipase, glycerol kinase, glycerol-3-phosphate oxidase and peroxidase, overview)
Source tissue: commercial preparation
Variants: co-immobilization of lipase, glycerol kinase, glycerol-3-phosphate oxidase and peroxidase on to aryl amine glass beads affixed on plastic strip for determination of triglycerides in serum, reusability of the strip-bound enzyme, overview
pH optimum: 7.5 (immobilized enzyme)
Temperature optimum: 40 °C (immobilized enzyme)
Thermal stability: 70 °C (15 min,immobilized enzyme, 50% remaining activity)
Storage: immobilized enzyme, 50% loss of activity after 150 uses in analysis for triglycerides, within 33 days at 4°C in 0.1 M sodium phosphate buffer, pH 7.0
Application: analysis (co-immobilization of lipase, glycerol kinase, glycerol-3-phosphate oxidase and peroxidase on to aryl amine glass beads affixed on plastic strip for determination of triglycerides in serum)
Names used: GPO

Hames, C.; Halbedel, S.; Hoppert, M.; Frey, J.; Stuelke, J. Glycerol metabolism is important for cytotoxicity of Mycoplasma pneumoniae (2009), J. Bacteriol., 191, 747-753.
Organisms: Mycoplasma pneumoniae, Mycoplasma pneumoniae M129
Protein: gene glpD [Mycoplasma pneumoniae]
Natural substrates and products: glycerol 3-phosphate + O2 -> dihydroxyacetone phosphate + H2O2 (involved in the glycerate metabolism) [Mycoplasma pneumoniae, Mycoplasma pneumoniae M129]
Substrates and products: glycerol 3-phosphate + O2 -> dihydroxyacetone phosphate + H2O2 [Mycoplasma pneumoniae, Mycoplasma pneumoniae M129]
Cofactors: FAD [Mycoplasma pneumoniae]
Activators (+): absence of substrate induction in the expression of the enzymes of glycerol metabolism [Mycoplasma pneumoniae]
Inhibitors (-): absence of carbon catabolite repression in the expression of the enzymes of glycerol metabolism [Mycoplasma pneumoniae]
Function: malfunction (the glpD mutant strain GPM52 (glpD gene disrupted between nucleotides 555 and 556, resulting in a truncated protein of 185 amino acids) does not grow at all in glycerol-containing medium) [Mycoplasma pneumoniae]; metabolism (glycerol is one of the few carbon sources that can be utilized by Mycoplasma pneumoniae. Glycerol metabolism involves uptake by facilitated diffusion, phosphorylation, and the oxidation of glycerol 3-phosphate to dihydroxyacetone phosphate, a glycolytic intermediate. Glycerol metabolism is important for cytotoxicity of Mycoplasma pneumoniae with the enzyme being important but not essential, overview) [Mycoplasma pneumoniae]; physiological function (the formation of hydrogen peroxide by GlpD is crucial for cytotoxic effects of Mycoplasma pneumoniae. The glycerol 3-phosphate oxidase encoded by glpD is essential for glycerol utilization) [Mycoplasma pneumoniae]
Localisation: cytoplasm (the major fraction of GlpD is present in the cytoplasm) [Mycoplasma pneumoniae]; membrane (membrane-spanning protein) [Mycoplasma pneumoniae]; membrane (a minor fraction of GlpD is associated with the membrane) [Mycoplasma pneumoniae]; subcellular localization analysis, overview [Mycoplasma pneumoniae]
Variants: random transposon insertion mutations, construction of the glpD mutant strain GPM52, the glpD mutant exhibits a significantly reduced formation of hydrogen peroxide and a severely reduced cytotoxicity. GlpD disruption does not prevent synthesis of the essential protein GlpK [Mycoplasma pneumoniae]
pH optimum: 7.5 (assay at) [Mycoplasma pneumoniae]
Temperature optimum: 37 °C (assay at) [Mycoplasma pneumoniae]
Cloning: gene glpD, DNA sequence determination of wild-type and transposon insertion mutant enzymes, expression analysis [Mycoplasma pneumoniae]
Names used: GLPD [Mycoplasma pneumoniae]

Riboulet-Bisson, E.; Hartke, A.; Auffray, Y.; Giard, J. Ers controls glycerol metabolism in Enterococcus faecalis (2009), Curr. Microbiol., 58, 201-204.
Organisms: Enterococcus faecalis
Natural substrates and products: glycerol 3-phosphate + O2 -> dihydroxyacetone phosphate + H2O2
Cofactors: FAD
Expression: up-regulated (Ers protein acts as a positive regulator of the glpKOF operon encoding glycerol-3-phosphate oxidase)

Bizzini, A.; Zhao, C.; Budin-Verneuil, A.; Sauvageot, N.; Giard, J.C.; Auffray, Y.; Hartke, A. Glycerol is metabolized in a complex and strain-dependent manner in Enterococcus faecalis (2010), J. Bacteriol., 192, 779-785.
Organisms: Enterococcus faecalis
Protein: EF_1928 (Q833L7)
Natural substrates and products: glycerol 3-phosphate + O2 -> dihydroxyacetone phosphate + H2O2
Cofactors: FAD
Names used: GlpO; glycerol-3-P oxidase

Bischof, D.; Vilei, E.; Frey, J. Functional and antigenic properties of GlpO from Mycoplasma mycoides subsp. mycoides SC: Characterization of a flavin adenine dinucleotide-binding site deletion mutant (2009), Vet. Res., 40, 35.
Organisms: Mycoplasma mycoides subsp. mycoides, Mycoplasma mycoides subsp. mycoides SC Afade
Protein: glpO (Q70GP9) [Mycoplasma mycoides subsp. mycoides, Mycoplasma mycoides subsp. mycoides SC Afade]
Substrates and products: glycerol 3-phosphate + O2 -> dihydroxyacetone phosphate + H2O2 [Mycoplasma mycoides subsp. mycoides, Mycoplasma mycoides subsp. mycoides SC Afade]
Cofactors: FAD [Mycoplasma mycoides subsp. mycoides]
Function: physiological function (GlpO is involved in production and translocation of toxic H2O2 into the host cell, causing inflammation and cell death) [Mycoplasma mycoides subsp. mycoides]
Variants: recombinant GlpO lacking the six amino acids Gly12-Gly13-Gly14-Ile15-Ile16-Gly17 (GlpODELTAFAD) is unable to bind FAD and is also devoid of glycerophosphate oxidase activity [Mycoplasma mycoides subsp. mycoides]
Molecular weight: 45000 Da (two bands at 45000 and 90000 Da, SDS-PAGE) [Mycoplasma mycoides subsp. mycoides]; 90000 Da (two bands at 45000 and 90000 Da, SDS-PAGE) [Mycoplasma mycoides subsp. mycoides]
Cloning: expressed in Escherichia coli BL21(DE3) cells [Mycoplasma mycoides subsp. mycoides]
Purification: Ni-NTA column chromatography [Mycoplasma mycoides subsp. mycoides]
Names used: alpha-glycerol-3-phosphate oxidase [Mycoplasma mycoides subsp. mycoides]; GlpO [Mycoplasma mycoides subsp. mycoides]; L-alpha-glycerophosphate oxidase [Mycoplasma mycoides subsp. mycoides]

Pundir, C.S.; Aggarwal, V. Amperometric triglyceride bionanosensor based on nanoparticles of lipase, glycerol kinase, glycerol-3-phosphate oxidase (2017), Anal. Biochem., 517, 56-63.
Organisms: Aerococcus viridans
Natural substrates and products: sn-glycerol 3-phosphate + O2 -> glycerone phosphate + H2O2
Names used: GPO

Samartsev, V.; Dubinin, M.; Krasnoshchekova, O. Features of inhibition of glycerol-3-phosphate oxidase activity of liver mitochondria by palmitic acid in the presence of ATP and tert-butylhydroperoxide (2015), Biochemistry, 9, 210-217.
Organisms: Rattus norvegicus
Natural substrates and products: sn-glycerol 3-phosphate + O2 -> glycerone phosphate + H2O2
Inhibitors (-): lauric acid (competitive inhibition); 2 mM ATP has no effect on mitochondrial GP oxidase activity; palmitic acid (competitive inhibition)
Localisation: mitochondrion
Source tissue: liver
Names used: GP oxidase

Li, Z.; Qiao, Y.; Cai, L.; Nakanishi, H.; Gao, X.D. Characterization of glycerol phosphate oxidase from Streptococcus pneumoniae and its application for ketose synthesis (2015), Bioorg. Med. Chem. Lett., 25, 504-507.
Organisms: Streptococcus pneumoniae
Natural substrates and products: DL-glycerol 3-phosphate + O2 -> dihydroxyacetone phosphate + H2O2
Cofactors: FAD
Inhibitors (-): dihydroxyacetone phosphate
Subunits: x * 65000, SDS-PAGE
Molecular weight: 65000 Da (x * 65000, SDS-PAGE)
pH optimum: 8
Temperature optimum: 30 °C
Temperature range: 30-60 °C (the relative activity at 50°C remains more than 60% of the maximum activity. The enzyme almost loses its activity at 60°C)
Cloning: expressed in Escherichia coli Rosetta (DE3) cells
Purification: Ni-NTA column chromatography
Names used: glycerol phosphate oxidase; GPO

Narwal, V.; Pundir, C. An improved amperometric triglyceride biosensor based on co-immobilization of nanoparticles of lipase, glycerol kinase and glycerol 3-phosphate oxidase onto pencil graphite electrode (2017), Enzyme Microb. Technol., 100, 11-16.
Organisms: Aerococcus viridans
Natural substrates and products: sn-glycerol 3-phosphate + O2 -> glycerone phosphate + H2O2
Application: biotechnology (the enzyme is used as triglyceride biosensor when immobilized on a pencil graphite electrode)
Names used: GPO

Mulongo, M.M.; Frey, J.; Smith, K.; Schnier, C.; Wesonga, H.; Naessens, J.; McKeever, D. Cattle immunized against the pathogenic L-alpha-glycerol-3-phosphate oxidase of Mycoplasma mycoides subs. mycoides fail to generate neutralizing antibodies and succumb to disease on challenge (2013), Vaccine, 31, 5020-5025.
Organisms: Mycoplasma mycoides, Mycoplasma mycoides B237
Protein: Mycoplasma mycoides subsp. mycoides [Mycoplasma mycoides, Mycoplasma mycoides B237]
Natural substrates and products: sn-glycerol 3-phosphate + O2 -> glycerone phosphate + H2O2 [Mycoplasma mycoides, Mycoplasma mycoides B237]
Localisation: membrane [Mycoplasma mycoides]
Subunits: x * 47000, SDS-PAGE [Mycoplasma mycoides]
Molecular weight: 47000 Da (x * 47000, SDS-PAGE) [Mycoplasma mycoides]
Cloning: expressed in Escherichia coli BL21(DE3) cells [Mycoplasma mycoides]
Purification: Ni-NTA column chromatography, and Superdex 200 gel filtration [Mycoplasma mycoides]
Names used: GlpO [Mycoplasma mycoides]; L-alpha-glycerol-3-phosphate oxidase [Mycoplasma mycoides]

Hlinkina, T.; Kastsiuk, S. Correlation between nucleotide substitutions in glycerol-3-phosphate oxidase gene, the level of hydrogen peroxide production, and cytotoxicity of Mycoplasma pneumoniae (2020), Cytol. Genet., 54, 18-22 .
Organisms: Mycoplasma pneumoniae
Protein: A0A0H3DPW7
Substrates and products: sn-glycerol 3-phosphate + O2 -> glycerone phosphate + H2O2
Variants: D55H (mutant isolated from children and teens with bronchitis and pneumonia diagnoses, mutant displays 250% increase in H2O2 production. Mutant shows increased cytotoxicity to respiratory epithelium cells); H51L (mutant isolated from children and teens with bronchitis and pneumonia diagnoses, mutant displays 50% reduction in H2O2 production. Mutant shows decreased cytotoxicity to respiratory epithelium cells); L61V (mutant isolated from children and teens with bronchitis and pneumonia diagnoses, mutant displays no change in H2O2 production)
Application: medicine (isolation of mutants with decreased or increased production of H2O2 from children and teens with bronchitis and pneumonia diagnoses. Mutant D55H displays 250% increase in H2O2 production and shows increased cytotoxicity to respiratory epithelium cells, mutant H51L displays 50% reduction in H2O2 production and shows decreased cytotoxicity to respiratory epithelium cells)
Names used: IhgO

Narwal, V.; Pundir, C.S. Development of glycerol biosensor based on co-immobilization of enzyme nanoparticles onto graphene oxide nanoparticles decorated pencil graphite electrode (2019), Int. J. Biol. Macromol., 127, 57-65 .
Organisms: Aerococcus viridans
Source tissue: commercial preparation
Application: analysis (building of an improved amperometric triglyceride biosensor using lipase nanoparticles/glycerol kinase nanoparticles/glycerol 3-phosphate oxidase nanoparticles/pencil graphite electrode as the working electrode, Ag/AgCl as the standard electrode and Pt wirebas auxiliary electrode. The biosensor shows optimum response within 2.5 s at a pH 7.0 and temperature of 35°C. It measures current due to electrons generated at 0.1 V against Ag/AgCl, from H2O2, which is produced from triolein by coimmobilized enzyme nanoparticles. Analytical recovery of added triolein in serum is 98.01. The biosensor can be employed for determination of triglycerides in the serum of apparently healthy subject and persons suffering from hypertriglyceridemia)
Names used: alpha-glycerophosphate oxidase